1-hexadecanoyl-sn-glycero-3-phosphocholine + (9Z)-octadecenoyl-CoA = 1-hexadecanoyl-2-(9Z-octadecenoyl)-sn-glycero-3-phosphocholine + CoA
Rhea reaction RHEA:35991

Left side:
- 1-hexadecanoyl-sn-glycero-3-phosphocholine: CHEBI:72998; formula C24H50NO7P, charge 0; SMILES CCCCCCCCCCCCCCCC(=O)OC[C@@H](O)COP(=O)([O-])OCC[N+](C)(C)C
- (9Z)-octadecenoyl-CoA [oleoyl-CoA(4−)]: CHEBI:57387; formula C39H64N7O17P3S, charge -4; SMILES CCCCCCCC/C=C\CCCCCCCC(=O)SCCNC(=O)CCNC(=O)[C@H](O)C(C)(C)COP(=O)([O-])OP(=O)([O-])OC[C@H]1O[C@@H](n2cnc3c(N)ncnc32)[C@H](O)[C@@H]1OP(=O)([O-])[O-]
Right side:
- 1-hexadecanoyl-2-(9Z-octadecenoyl)-sn-glycero-3-phosphocholine: CHEBI:73001; formula C42H82NO8P, charge 0; SMILES CCCCCCCC/C=C\CCCCCCCC(=O)O[C@H](COC(=O)CCCCCCCCCCCCCCC)COP(=O)([O-])OCC[N+](C)(C)C
- CoA [coenzyme A(4−)]: CHEBI:57287; formula C21H32N7O16P3S, charge -4; SMILES CC(C)(COP(=O)([O-])OP(=O)([O-])OC[C@H]1O[C@@H](n2cnc3c(N)ncnc32)[C@H](O)[C@@H]1OP(=O)([O-])[O-])[C@@H](O)C(=O)NCCC(=O)NCCS
Reaction SMILES (left to right): CCCCCCCCCCCCCCCC(=O)OC[C@@H](O)COP(=O)([O-])OCC[N+](C)(C)C.CCCCCCCC/C=C\CCCCCCCC(=O)SCCNC(=O)CCNC(=O)[C@H](O)C(C)(C)COP(=O)([O-])OP(=O)([O-])OC[C@H]1O[C@@H](N2C=NC3=C2N=CN=C3N)[C@H](O)[C@@H]1OP(=O)([O-])[O-]>>CCCCCCCC/C=C\CCCCCCCC(=O)O[C@H](COC(=O)CCCCCCCCCCCCCCC)COP(=O)([O-])OCC[N+](C)(C)C.CC(C)(COP(=O)([O-])OP(=O)([O-])OC[C@H]1O[C@@H](N2C=NC3=C2N=CN=C3N)[C@H](O)[C@@H]1OP(=O)([O-])[O-])[C@@H](O)C(=O)NCCC(=O)NCCS
Status: approved, chemically balanced.
Gene Ontology function: GO:0047184 1-acylglycerophosphocholine O-acyltransferase activity
Specific form of: a 1-acyl-sn-glycero-3-phosphocholine + (9Z)-octadecenoyl-CoA = a 1-acyl-2-(9Z)-octadecenoyl-sn-glycero-3-phosphocholine + CoA (RHEA:33359)

Enzymes curated in Swiss-Prot (21 proteins, 8 organisms):
- Drosophila melanogaster (Fruit fly): oys, Lysophospholipid acyltransferase 6 (Q6NN55; physiological direction left-to-right; experimental; PMID:19864461); nes, Lysophospholipid acyltransferase 5 (Q9VVX5; physiological direction left-to-right; experimental; PMID:19864461)
- Homo sapiens (Human): LPCAT3, Lysophospholipid acyltransferase 5 (Q6P1A2; physiological direction left-to-right; experimental; PMID:18195019, PMID:18772128); MBOAT1, Membrane-bound glycerophospholipid O-acyltransferase 1 (Q6ZNC8; physiological direction left-to-right; experimental; PMID:18772128); MBOAT2, Membrane-bound glycerophospholipid O-acyltransferase 2 (Q6ZWT7; physiological direction left-to-right; experimental; PMID:18772128); LPCAT2, Lysophosphatidylcholine acyltransferase 2 (Q7L5N7; physiological direction left-to-right; experimental; PMID:21498505); LPCAT1, Lysophosphatidylcholine acyltransferase 1 (Q8NF37; physiological direction left-to-right; experimental; PMID:21498505)
- Mus musculus (Mouse): Lpcat1, Lysophosphatidylcholine acyltransferase 1 (Q3TFD2; physiological direction left-to-right; experimental; PMID:16704971); Mboat1, Membrane-bound glycerophospholipid O-acyltransferase 1 (Q8BH98; physiological direction left-to-right; by similarity); Lpcat2, Lysophosphatidylcholine acyltransferase 2 (Q8BYI6; physiological direction left-to-right; by similarity); Mboat2, Membrane-bound glycerophospholipid O-acyltransferase 2 (Q8R3I2; physiological direction left-to-right; experimental; PMID:18287005, PMID:29196633); Lpcat3, Lysophospholipid acyltransferase 5 (Q91V01; physiological direction left-to-right; experimental; PMID:18287005)
- Saccharomyces cerevisiae (strain ATCC 204508 / S288c) (Baker's yeast): ALE1, Lysophospholipid acyltransferase (Q08548; physiological direction left-to-right; experimental; PMID:17726007, PMID:26382650)
- Bos taurus (Bovine): LPCAT3, Lysophospholipid acyltransferase 5 (Q3SZL3; physiological direction left-to-right; by similarity)
- Danio rerio (Zebrafish) (Brachydanio rerio): lpcat1, Lysophosphatidylcholine acyltransferase 1 (Q1LWG4; physiological direction left-to-right; by similarity); lpcat2, Lysophosphatidylcholine acyltransferase 2 (Q502J0; physiological direction left-to-right; by similarity)
- Gallus gallus (Chicken): mboat2, Membrane-bound glycerophospholipid O-acyltransferase 2 (Q5ZKL6; physiological direction left-to-right; by similarity)
- Rattus norvegicus (Rat): Lpcat2, Lysophosphatidylcholine acyltransferase 2 (P0C1Q3; physiological direction left-to-right; by similarity); Lpcat1, Lysophosphatidylcholine acyltransferase 1 (Q1HAQ0; physiological direction left-to-right; by similarity); Mboat2, Membrane-bound glycerophospholipid O-acyltransferase 2 (Q3T1J2; physiological direction left-to-right; by similarity); Lpcat3, Lysophospholipid acyltransferase 5 (Q5FVN0; physiological direction left-to-right; by similarity)

Literature: PMID:18195019, PMID:18772128, PMID:21498505, PMID:24189065, PMID:10231538, PMID:17726007, PMID:16704971, PMID:18287005, PMID:19864461
